Reaction: S-adenosyl-L-homocysteine + H(+) + 13-O-desmethyl tacrolimus, 13-DMT or M-I = S-adenosyl-L-methionine + 13,31-O-Didesmethyl-tacrolimus
Mass and charge balanced.
Compounds:
- S-adenosyl-L-homocysteine (MNXM1102167; chebi:57856), C14H20N6O5S, charge 0, SMILES NC1=NC=NC2=C1N=CN2[C@@H]1O[C@H](CSCC[C@H]([NH3+])C(=O)[O-])[C@@H](O)[C@H]1O
- H(+) (MNXM1; mnx:PROTON), H, charge 1, SMILES [H+]
- 13-O-desmethyl tacrolimus, 13-DMT or M-I (MNXM744403; biggM:13dmt), C43H67NO12, charge 0, SMILES C=CCC1C=C(C)CC(C)CC(OC)C(O)C2CC(C)C(O)(O2)C(=O)C(=O)N2CCCCC2C(=O)OC(/C(C)=C/C2CCC(O)C(OC)C2)C(C)C(O)CC1=O
- S-adenosyl-L-methionine (MNXM1363767; chebi:59789), C15H23N6O5S, charge 1, SMILES C[S+](CC[C@H]([NH3+])C(=O)[O-])C[C@H]1O[C@@H](N2C=NC3=C2N=CN=C3N)[C@H](O)[C@@H]1O
- 13,31-O-Didesmethyl-tacrolimus (MNXM744402; biggM:1331tacr), C42H65NO12, charge 0, SMILES C=CCC1C=C(C)CC(C)CC(OC)C(O)C2CC(C)C(O)(O2)C(=O)C(=O)N2CCCCC2C(=O)OC(C(C)=CC2CCC(O)C(O)C2)C(C)C(O)CC1=O

The same reaction in each source database:
- BiGG: S-Adenosyl-L-methionine + 13,31-O-Didesmethyl-tacrolimus = H+ + S-Adenosyl-L-homocysteine + 13-O-desmethyl tacrolimus, 13-DMT or M-I
- VMH: S-Adenosyl-L-homocysteine + h + 13-O-desmethyl tacrolimus, 13-DMT or M-I => S-Adenosyl-L-methionine + 13,31-O-Didesmethyl-tacrolimus

Names: Demethylation of 13-O-desmethyl-tacrolimus to 13,31-O-Didesmethyl-tacrolimus in hepatocytes

Source identifiers: BiGG 1331TAALThr, VMH 1331TAALThr
MetaNetX MNXR153784
